Sirolimus
organism not stated, Comparative Toxicogenomics Database, MeSH D020123

Sirolimus binds to protein:
- FKBP1A, FKBP1B (PMID 17261647)

Sirolimus results in decreased susceptibility to protein:
- IL2 (PMID 10878284)
- INS (PMID 15358118)

Sirolimus results in decreased activity of protein:
- MTOR (PMID 15806154)
- RPS6KB1 (PMID 9836529)

Sirolimus results in decreased phosphorylation of protein:
- RPS6, RPS6KB1 (PMID 19584227)

Sirolimus results in decreased expression of mRNA:
- DDIT3 (PMID 23978538)

Sirolimus results in decreased activity of:
- MTOR (PMID 16316336)

Sirolimus results in increased activity of protein:
- MTOR (PMID 20574048)

Sirolimus results in increased expression of mRNA:
- MTOR (PMID 23978538)

Interactions in context:
- Sirolimus inhibits the reaction [cobaltous chloride results in increased expression of DDIT3 protein] (PMID 23978538)
- Sirolimus inhibits the reaction [RYR1 protein binds to FKBP1A protein] (PMID 21106467)
- Sirolimus binds to and results in decreased activity of FKBP5 protein (PMID 15571967, 15878982)
- Sirolimus inhibits the reaction [INS protein results in increased import of Glucose] (PMID 15358118)
- Sirolimus inhibits the reaction [INS protein results in increased phosphorylation of IRS1 protein] (PMID 18303120)
- Sirolimus promotes the reaction [INS protein results in increased transport of Glucose] (PMID 18303120)
- [Sirolimus results in decreased activity of MTOR protein] inhibits the reaction [[Glucose co-treated with INS protein] results in increased expression of PTEN protein] (PMID 18303120)
- [Sirolimus results in decreased activity of MTOR protein] inhibits the reaction [INS protein results in increased phosphorylation of IRS1 protein] (PMID 18303120)
- [Sirolimus results in decreased activity of MTOR protein] promotes the reaction [INS protein results in increased transport of Glucose] (PMID 18303120)
- Sirolimus inhibits the reaction [MTOR protein binds to RPTOR protein] (PMID 21742779)
- Sirolimus results in decreased phosphorylation of and results in decreased activity of RPS6KB1 protein (PMID 10993886)

Effects on cell and tissue processes:
- Sirolimus inhibits the reaction [EDN1 protein inhibits the reaction [8-bromocyclic GMP results in increased apoptotic process]], in Myocytes, Cardiac, Cells, Cultured (PMID 11028503)
- Sirolimus results in increased autophagy (PMID 18391949)
- Sirolimus results in decreased cell cycle (PMID 10878284)
- Sirolimus inhibits the reaction [AGT protein results in increased cell death], in Podocytes (PMID 28916337)
- Sirolimus results in increased cell death, in Leukocytes, Mononuclear, Cells, Cultured (PMID 16796720)
- Sirolimus results in increased cell death, in Endothelial Cells, Stem Cells, Cells, Cultured (PMID 16796720)
- Tacrolimus inhibits the reaction [Sirolimus results in increased cell death], in Endothelial Cells, Stem Cells, Cells, Cultured (PMID 16796720)
- Sirolimus inhibits the reaction [cobaltous chloride results in decreased cell population proliferation] (PMID 23978538)
- Sirolimus inhibits the reaction [Hydrogen Peroxide results in increased positive regulation of cell size], in Myocytes, Cardiac, Cells, Cultured (PMID 11861821)
- Sirolimus results in increased positive regulation of T cell apoptotic process, in T-Lymphocytes (PMID 10878284)
- Sirolimus inhibits the reaction [Hydrogen Peroxide results in increased regulation of cell size], in Myocytes, Cardiac, Cells, Cultured (PMID 11861821)
- Sirolimus results in decreased response to mycotoxin (PMID 35792220)
- [Sirolimus results in decreased response to mycotoxin] which results in decreased susceptibility to T-2 Toxin (PMID 35792220)
- Sirolimus inhibits the reaction [Pasteurella multocida toxin results in increased TORC1 signaling], in Fibroblasts (PMID 26369790)
